Caption: Differentially expressed genes (DEGs) for MAPK signaling pathway–plant (ko04016) in K. obovata and A. marina. DEGs encoding these genes are represented by boxes next to the gene names, and their differential expression after chilling treatment is color-coded. FC represents the fold change after chilling stress compared to the control. (a) All DEGs enriched in MAPK signaling pathway–plant (ko04016). (b) A possible signal transduction model of the chilling tolerance mechanism. After signal reception, stress-activated ROS signaling and hormone signaling modulate the MAPK signaling pathway, such as transcription factors and kinases. PYR/PYL: abscisic acid receptor PYR/PYL family; MKK: mitogen-activated protein kinase kinase; MAPKKK17_18: mitogen-activated protein kinase kinase kinase 17/18; MPK: mitogen-activated protein kinase; MEKK1: mitogen-activated protein kinase kinase kinase 1; CAT1: catalase; OXI1: serine/threonine-protein kinase OXI1; ACS1: 1-aminocyclopropane-1-carboxylate synthase 1; ETR/ERS: ethylene receptor; CTR1: serine/threonine-protein kinase CTR1; EIN3/EIL: ethylene-insensitive protein 3; ERF: ethylene-responsive transcription factor 1
Paper: Comparative Transcriptomics and Metabolomics Analyses of Avicennia marina and Kandelia obovata under Chilling Stress during Seedling Stage. Shu-Min Wang, et al. Int J Mol Sci. 2023 Dec;24(23). PMC10707264, F4
Pathway figure: Differentially expressed genes (DEGs) for MAPK signaling pathway–plant (ko04016) in K
